4557 W
Homo sapiens, Comparative Toxicogenomics Database, MeSH C433938

Interactions in context:
- 4557 W inhibits the reaction [monomethylarsonous acid results in increased expression of PTGS2 protein] (PMID 17093206)
